Positive feedback linking oxidative stress with enhanced p62 expression, Kelch-like ECH-associated protein 1 (KEAP-1) autophagic degradation, and stimulation of antioxidant enzyme expression
Oxidative stress, autophagy and airway ion transport. Scott M. O’Grady. Am J Physiol Cell Physiol. 2019 Jan 1;316(1):C16-C32. PMC6383147, F4

Positive feedback linking oxidative stress with enhanced p62 expression, Kelch-like ECH-associated protein 1 (KEAP-1) autophagic degradation, and stimulation of antioxidant enzyme expression. Prior to oxidant exposure, KEAP1 and nuclear factor erythroid 2-related factor (Nrf2) associate to form a complex that ultimately leads to proteasome-mediated degradation following Nrf2 ubiquitination. However, under conditions of oxidative stress, reactive cysteines, functioning as redox sensors within KEAP1, become oxidized, destabilizing the binding of KEAP1 with Nrf2. Additionally, phosphorylation of the autophagy receptor p62 at serine residues S407 and S403 by specific kinases within the autophagy pathway causes an increase in affinity of p62 to ubiquitin associated with various polyubiquitinated (Ub) substrates, including macromolecules that have become damaged as a result of oxidation. Subsequent phosphorylation of ubiquitin-bound p62 by mammalian target of rapamycin (mTOR) complex 1 (mTORC1) at S349 increases its affinity for KEAP1, facilitating release of Nrf2 from the KEAP1-Nrf2 complex and increased transcription of multiple Nrf2-regulated target genes within the nucleus. KEAP1, along with polyubiquitinated macromolecules, then undergoes autophagic degradation (). OX, oxidation; P, phosphorylation; sMaf, small musculoaponeurotic fibrosarcoma; ARE, antioxidant response element; ULK1, uncoordinated 51-like kinase-1; CK2, creatine kinase 2; TBK1, serine/threonine-protein kinase 1.

Automatic matches of the figure's words to Homo sapiens gene names (unchecked): KEAP1, MAF, ULK1, TBK1
